TCA cycle nutrient use and invasiveness of ovarian cancer
Organism: Bos taurus. WikiPathways WP3252.
This pathway was inferred from Homo sapiens pathway WP2868 with a 100.0% conversion rate.
Classified as: cancer; altered citric acid cycle pathway; reproductive system disease; cancer pathway

Schematic showing the shift in nutrient utilization in TCA cycle with increasing degree of invasiveness. Low-invasive ovarian cancer (OVCA) cells are glucose dependent for their TCA cycle pool. With increasing invasiveness in cancer cells, dominant nutrient which feeds the TCA cycle shifts from glucose to Gln. In high-invasive OVCA cells, Gln dominates the TCA cycle. In low-invasive OVCA cells, glucose activates Jak1, which activates STAT3 by tyrosine phosphorylation, thereby regulating glycolysis in cancer cells. In highinvasive OVCA cells, besides glucose's role in activating STAT3 tyrosine phosphorylation, glutamine activates JAK1 through TCA cycle to further activate STAT3 by tyrosine phosphorylation and thus regulate glycolysis. Further, Gln activates Erk1/2, which subsequently activates STAT3 by serine phosphorylation selectively in high-invasive OVCA cells. The serine phosphorylation of STAT3 enhances oxidative phosphorylation in mitochondria by interaction with mitochondrial complexes I and II, thereby increasing TCA cycle activity in high-invasive OVCA cells.

Steps of the pathway (the order is not curated; it follows the arrows of the diagram):
1. Low-invasive Ovarian Cancer leads to High-invasive Ovarian Cancer
2. Glucose leads to EGFR
3. EGFR leads to JAK1
4. JAK1 leads to STAT3 {Tyr-P}
5. D-Glutamine leads to (MAPK3, MAPK1)
6. D-Glutamine leads to [TCA Cycle]
7. (MAPK3, MAPK1) leads to STAT3 {Ser-P}
8. STAT3 {Ser-P} leads to [TCA Cycle]
9. [TCA Cycle] leads to STAT3 {Tyr-P}
10. STAT3 {Tyr-P} leads to Glucose
11. Glucose leads to Pyruvate
12. Pyruvate leads to Lactate (promoted by STAT3 {Tyr-P})

Gene products (5): STAT3, MAPK3, JAK1, MAPK1, EGFR

Small molecules: Lactate (HMDB0000190), D-Glutamine (HMDB0003423), Pyruvate (HMDB0000243), Glucose (HMDB0000122)

Linked pathways: TCA Cycle
Diagram labels: Legend; Tyrosine phosphorylation pathway; Cancer stage; Complex I NADH-Ubiquinone; Complex II Succinate-Ubiquinone
References:
- Yang L et al. (2014) Metabolic shifts toward glutamine regulate tumor growth, invasion and bioenergetics in ovarian cancer. Mol Syst Biol. PMID 24799285